Sodium Hydroxide
Rattus norvegicus, Comparative Toxicogenomics Database, MeSH D012972

Sodium Hydroxide results in increased expression of protein:
- Acta2, Col1a2, Col3a1, Fn1 (PMID 38202631)

Sodium Hydroxide results in increased expression of mRNA:
- Casp3, Jun, Mmp9 (PMID 38202631)

Interactions in context:
- lycium barbarum polysaccharide inhibits the reaction [Sodium Hydroxide results in increased expression of ACTA2 protein] (PMID 38202631)
- lycium barbarum polysaccharide inhibits the reaction [Sodium Hydroxide results in increased expression of CASP3 mRNA] (PMID 38202631)
- lycium barbarum polysaccharide inhibits the reaction [Sodium Hydroxide results in increased expression of COL1A2 protein] (PMID 38202631)
- lycium barbarum polysaccharide inhibits the reaction [Sodium Hydroxide results in increased expression of COL3A1 protein] (PMID 38202631)
- lycium barbarum polysaccharide inhibits the reaction [Sodium Hydroxide results in increased expression of FN1 protein] (PMID 38202631)
- lycium barbarum polysaccharide inhibits the reaction [Sodium Hydroxide results in increased expression of JUN mRNA] (PMID 38202631)
- lycium barbarum polysaccharide inhibits the reaction [Sodium Hydroxide results in increased expression of MMP9 mRNA] (PMID 38202631)

Effects on cell and tissue processes:
- lycium barbarum polysaccharide inhibits the reaction [Sodium Hydroxide results in increased positive regulation of apoptotic process], in Cornea (PMID 38202631)
- Sodium Hydroxide results in increased positive regulation of apoptotic process, in Cornea (PMID 38202631)
